Molybdopterin biosynthesis in Photobacterium profundum (strain SS9)

Class: Cofactor biosynthesis

Member: Cyclic pyranopterin monophosphate synthase, gene moaC (PBPRA1125), UniProt Q6LT40, EC 4.6.1.17
  (8S)-3',8-cyclo-7,8-dihydroguanosine 5'-triphosphate = cyclic pyranopterin phosphate + diphosphate [RHEA:49580]
  Function: Catalyzes the conversion of (8S)-3',8-cyclo-7,8-dihydroguanosine 5'-triphosphate to cyclic pyranopterin monophosphate (cPMP).
  Evidence for the pathway: by sequence model
